2-Carboxy-2-hydroxy-8-carboxychromene (cpd09797) in ModelSEED biochemistry

formula C11H6O6, charge -2, mass 234.0; SMILES O=C([O-])c1cccc2c1OC(O)(C(=O)[O-])C=C2; InChIKey QTUUVCOZQOTVCR-UHFFFAOYSA-L

KEGG C14094

Formed in:
- O2 + 1,2-Dihydroxy-8-carboxynaphthalene => H+ + 2-Carboxy-2-hydroxy-8-carboxychromene (rxn04730, EC 1.13.-.-)
- 2-Hydroxy-3-carboxybenzalpyruvate => 2-Carboxy-2-hydroxy-8-carboxychromene (rxn04731, EC 5.3.99.-)